CCDC17: innate immunity interactions
Curated in InnateDB. Organism: Homo sapiens.

Ipo13 interacts with CCDC17 (physical association). two hybrid, PMID 27993670